Caption: Model for the coordination of septal PG assembly and hydrolysis. Shown is a model for the coordination of septal PG synthesis and hydrolysis based on the self-enhancing FtsN recruitment model proposed previously (). When FtsN begins to recruit to the septum, it is thought to stimulate PG synthesis by the PBPs and may also activate (directly or indirectly) the activity of the LytM factors, which in turn activate the amidases. Septal PG serves as a localization signal for amidase (AmiB and AmiC) recruitment to midcell. It is also hydrolyzed by the amidases to form the cell poles and generate denuded glycan strands that serve as recruitment signals for the PG-binding SPOR domain of FtsN. With each progression of the cycle, more FtsN is recruited to further enhance the process of septal synthesis and splitting (cell constriction). See text for details.
Paper: A Fail-Safe Mechanism in the Septal Ring Assembly Pathway Generated by the Sequential Recruitment of Cell Separation Amidases and Their Activators   . Nick T. Peters, et al. J Bacteriol. 2011 Sep;193(18):4973-4983. PMC3165665, F10
Pathway figure: Model for the coordination of septal PG assembly and hydrolysis
